Decreased, cholesterol leads to Decrease, circulating testosterone levels
Key event relationship 3201, AOP-Wiki
Upstream event: Decreased, cholesterol
Downstream event: Decrease, circulating testosterone levels

Part of:
- HMG-CoA reductase inhibition leading to decreased fertility (AOP 124)